Pathway figure: Comprehensive view of the polyphenol biosynthetic pathway, showing NADPH, ATP, and AKG consumption (reconstructed from KEGG pathway database http://www.genome.jp/kegg/pathway.html)
Paper: Constraint-Based Modeling Highlights Cell Energy, Redox Status and α-Ketoglutarate Availability as Metabolic Drivers for Anthocyanin Accumulation in Grape Cells Under Nitrogen Limitation. Eric Soubeyrand, et al. Front Plant Sci. 2018;9:421. PMC5966944, F1

Caption: Comprehensive view of the polyphenol biosynthetic pathway, showing NADPH, ATP, and αKG consumption (reconstructed from KEGG pathway database http://www.genome.jp/kegg/pathway.html). Dashed line arrows indicate more than one enzymatic step. Biosynthetic intermediates are written in regular letters, end products in small capitals and bold.
